Thiamine diphosphate biosynthesis in Shewanella sp. (strain MR-7)

Class: Cofactor biosynthesis

Member: Thiazole synthase, gene thiG (Shewmr7_2093), UniProt Q0HUX4, EC 2.8.1.10
  [ThiS sulfur-carrier protein]-C-terminal-Gly-aminoethanethioate + 2-iminoacetate + 1-deoxy-D-xylulose 5-phosphate = [ThiS sulfur-carrier protein]-C-terminal Gly-Gly + 2-[(2R,5Z)-2-carboxy-4-methylthiazol-5(2H)-ylidene]ethyl phosphate + 2 H2O + H(+) [RHEA:26297]
  Location: Cytoplasm
  Evidence for the pathway: by sequence model
Member: tRNA sulfurtransferase, gene thiI (Shewmr7_2799), UniProt Q0HSX1, EC 2.8.1.4
  [ThiI sulfur-carrier protein]-S-sulfanyl-L-cysteine + a uridine in tRNA + 2 reduced [2Fe-2S]-[ferredoxin] + ATP + H(+) = [ThiI sulfur-carrier protein]-L-cysteine + a 4-thiouridine in tRNA + 2 oxidized [2Fe-2S]-[ferredoxin] + AMP + diphosphate [RHEA:24176]
  [ThiS sulfur-carrier protein]-C-terminal Gly-Gly-AMP + S-sulfanyl-L-cysteinyl-[cysteine desulfurase] + AH2 = [ThiS sulfur-carrier protein]-C-terminal-Gly-aminoethanethioate + L-cysteinyl-[cysteine desulfurase] + A + AMP + 2 H(+) [RHEA:43340]
  Location: Cytoplasm
  Function: Catalyzes the ATP-dependent transfer of a sulfur to tRNA to produce 4-thiouridine in position 8 of tRNAs, which functions as a near-UV photosensor. Also catalyzes the transfer of sulfur to the sulfur carrier protein ThiS, forming ThiS-thiocarboxylate. This is a step in the synthesis of thiazole, in the thiamine biosynthesis pathway. The sulfur is donated as persulfide by IscS.
  Evidence for the pathway: by sequence model
